Regulon: SphR regulon
Species: Cyanothece sp. ATCC 51142
Database: RegPrecise 3
Biological process: Phosphate metabolism
Effector: Inorganic phosphate
Regulator family: OmpR
Regulator locus tag: cce_3960
Regulog: SphR - Cyanobacteria
Regulator type: Transcription factor
Regulation mode: repressor (activator)
Size: 17 genes in 11 operons
Method: comparative genomics reconstruction; positions are relative to the first gene's start codon

Regulated operons:
Operon pstS-pstC-pstA-pstB
  Site: CTTAATCT-(3)-TTTTACTG-(3)-TTTAACCC at -109 (score 9.7)
  pstS (cce_1163): Phosphate ABC transporter, substrate-binding protein
  pstC (cce_1164): Phosphate ABC transporter, transmembrane protein 1
  pstA (cce_1165): Phosphate ABC transporter, transmembrane protein 2
  pstB (cce_1166): Phosphate ABC transporter, ATP-binding protein
Operon sphX
  Site: CTTAATAA-(3)-GTTTAACT-(3)-CTTCATAT at -141 (score 8.8)
  sphX (cce_1859): Phosphate ABC transport system, substrate-binding protein
Operon SYNPCC7002_A1357
  Site: CTTATCTA-(3)-CTTTATTT-(3)-TTTATACT at -44 (score 8.4)
  SYNPCC7002_A1357 (cce_3317): Conserved hypothetical protein
Operon purF
  Site: TATAATCT-(3)-GTTTTATT-(3)-GTCTATTT at -143 (score 7.7)
  purF (cce_1211): Amidophosphoribosyltransferase (EC 2.4.2.14)
Operon phoA
  Site: TTTAAAGT-(3)-TTTAACAT-(3)-CTTTAAAT at -88 (score 8.7)
  phoA (cce_4621): Alkaline phosphatase
Operon fbp
  Site: ATTAACCT-(3)-CTGAAATT-(3)-CTAAAGTT at -125 (score 8.3)
  fbp (cce_4758): Fructose 1,6-bisphosphatase I (EC 3.1.3.11)
Operon pstS-pstC
  Sites: CTTGAAAA-(3)-TATAAATA-(3)-GTTATCAT at -358 (score 6.9); GTTAGATT-(3)-CTTTAAGA-(3)-GTTTAGTT at -53 (score 7.5)
  pstS (cce_0886): Phosphate ABC transporter, substrate-binding protein
  pstC (cce_0885): Phosphate ABC transporter, transmembrane protein 1
Operon ackA
  Site: GTTAATTT-(3)-TTTAATCA-(3)-CTTAAAAT at -74 (score 9.6)
  ackA (cce_5183): Acetate kinase (EC 2.7.2.1)
Operon cce_4392-spoT
  Site: CTTTAACC-(3)-CTCAATCT-(3)-CTTAAACT at 20 (score 8.8)
  cce_4392: hypothetical protein
  spoT (cce_4391): Guanosine-3',5'-bis(diphosphate) 3'-diphosphatase (EC 3.1.7.2)
Operon ppk
  Site: GATAAAAA-(3)-CATAAAGT-(3)-CTTAAACT at -70 (score 8.4)
  ppk (cce_5174): Polyphosphate kinase (EC 2.7.4.1)
Operon ndbB-yjjG
  Site: TTTTATCT-(3)-GATAATTA-(3)-ATTAATGA at -83 (score 7.6)
  ndbB (cce_0154): Type 2 NADH dehydrogenase
  yjjG (cce_0153): HAD-superfamily hydrolase, subfamily IA, variant 1
